Reaction: cholesterol,NADPH-hemoprotein reductase:oxygen oxidoreductase (24-hydroxylating)
KEGG reaction R07207

Equation
Cholesterol + [Reduced NADPH---hemoprotein reductase] + Oxygen <=> Cerebrosterol + [Oxidized NADPH---hemoprotein reductase] + H2O

Compounds
* H2O (C00001, H2O)
* Oxygen (C00007, O2)
* Cholesterol (C00187, C27H46O)
* [Reduced NADPH---hemoprotein reductase] (C03024)
* [Oxidized NADPH---hemoprotein reductase] (C03161)
* Cerebrosterol (C13550, C27H46O2)

Substrate-product pairs
* Cholesterol / Cerebrosterol (RC00773)

Pathways
* Primary bile acid biosynthesis (map00120)

Enzymes
* cholesterol 24-hydroxylase (EC 1.14.14.25)

Orthologs
* cholesterol 24-hydroxylase (CYP46A1, K07440): human CYP46A1

Cross-references
* RHEA: 22719
